fructose-bisphosphatase (EC 3.1.3.11): catalytic mechanism

Fructose 1,6-bisphosphatase (FBPase) hydrolyses fructose 1,6-bis-phosphate to fructose 6-phosphate and phosphate. The enzyme plays a crucial role in gluconeogenesis, the formation of glucose from non-carbohydrate carbon containing substrates. The enzyme is only capable of catalysing the forward reaction, while phosphofructokinase catalyses the reverse reaction. Regulation of the two enzyme is performed by metabolites such as fructose 2,6 bis-phosphate, ensuring that enhances reactivity of one enzyme is accompanied by suppressed reactivity of the other.
Reference protein: Fructose-1,6-bisphosphatase 1, FBP1 (P00636) of Sus scrofa (Pig)
Reaction: water (CHEBI:15377) + D-fructofuranose 1,6-bisphosphate(4-) (CHEBI:49299) => hydrogenphosphate (CHEBI:43474) + beta-D-fructofuranose 6-phosphate(2-) (CHEBI:57634)

Mechanism proposal 1 (rating 3 of 3): There are three divalent metal cations present within the catalytic site. Mg(2+) at site one is directly coordinated to the 1-(OH) of the 6 fructose phosphate product as a fifth coordinating ligand. The cation is thought to stabilise the negative charge of the hydroxide group before the transfer of a proton from Asp68, which relays a proton from the substrate neutralises the product. The second metal coordinates to a nucleophilic water molecule, also polarised through hydrogen bonds to Asp74 and Glu98, which abstracts a proton from a second coordinated water. The resulting hydroxide ion is the attacking nucleophile, displacing the 6 fructose phosphate in an SN2 mechanism. The resulting oxide is protonated as stated above.
Step 1. Asp74 abstracts a proton from the catalytic water, which attacks the metal bound phosphate and eliminates the F6P as a negatively charged intermediate in an SN2-type reaction. It is likely that the reaction proceeds via a pentavalent transition state.
Step 2. Asp68 abstracts the proton from the phosphate group,
Step 3. F6P abstracts the proton from Asp68 to generate the final product.
Step 4. Inferred return step. Asp74 returns a proton to water, which is then transferred to bulk solvent.
Chemical components: inferred reaction step, proton transfer, overall product formed, native state of enzyme regenerated
References: Crystal Structures of Fructose 1,6-Bisphosphatase: Mechanism of Catalysis and Allosteric Inhibition Revealed in Product Complexes†,‡ (PMID:10913263); Mechanism of displacement of a catalytically essential loop from the active site of mammalian fructose-1,6-bisphosphatase. (PMID:23844654); R-state AMP complex reveals initial steps of the quaternary transition of fructose-1,6-bisphosphatase. (PMID:15767255); Metaphosphate in the active site of fructose-1,6-bisphosphatase. (PMID:12595528); Interaction of Tl+ with product complexes of fructose-1,6-bisphosphatase. (PMID:12595529)

Mechanism proposal 2 (rating 2 of 3): This represents the disassociative mechanism in which the P-O bond in fructose bisphosphate (FBP) breaks to form a postively charged phospho intermediate. Water is then activated by Asp74. The two reactive intermediates then combine for form a phosphate moiety.
Step 1. The phsophate group dissociates from the FBP substrate to form the trigonal phosphate and negatively charged F6P intermediates.
Step 2. Asp74 abstracts a proton from the catalytic water molecule.
Step 3. The hydroxide attacks the positively charged phosphorous atom.
Step 4. The negatively charged F6P oxygen abstracts the proton from the phosphate group via Asp68. Not shown for clarity as it is assumed that this process is concerted.
Step 5. F6P abstracts the proton from Asp68 to generate the final product.
Step 6. Inferred return step.
Chemical components: bimolecular nucleophilic addition, inferred reaction step, overall product formed, native state of enzyme regenerated, heterolysis, overall reactant used, proton transfer
References: Metaphosphate in the active site of fructose-1,6-bisphosphatase. (PMID:12595528)

Catalytic residues:
- Asp122 (Asp121 in PDB 1eyi chain A, CATH 3.30.540.10): metal ligand
- Glu98 (Glu97 in PDB 1eyi chain A, CATH 3.30.540.10): metal ligand
- Asp69 (Asp68 in PDB 1eyi chain A, CATH 3.30.540.10): metal ligand, proton acceptor, proton donor
- Asp75 (Asp74 in PDB 1eyi chain A, CATH 3.30.540.10): electrostatic stabiliser, proton acceptor, proton donor
- Asp119 (Asp118 in PDB 1eyi chain A, CATH 3.30.540.10): metal ligand
- Leu121 (Leu120 in PDB 1eyi chain A, CATH 3.30.540.10), main-C: metal ligand
- Glu281 (Glu280 in PDB 1eyi chain A, CATH 3.40.190.80): metal ligand
- Glu99 (Glu98 in PDB 1eyi chain A, CATH 3.30.540.10): electrostatic stabiliser
